Ortholog: Bax inhibitor 1
KEGG ortholog K21889
Symbol: TMBIM6, BI1, TEGT

[Pathways]
  Pathogenic Escherichia coli infection (map05130)

[Genes in model organisms]
  Homo sapiens (human): TMBIM6
  Mus musculus (house mouse): Tmbim6
  Drosophila melanogaster (fruit fly): BI-1
  Arabidopsis thaliana (thale cress): AT4G17580, BI1
  Rattus norvegicus (rat): Tmbim6
  Danio rerio (zebrafish): tmbim6
  Oryza sativa japonica (Japanese rice): BI-1

[Cross-references]
  GO: 0060698
  TC: 1.A.14.1.1 1.A.14.1.2 1.A.14.1.3 1.A.14.1.4

[References]
  Walter L et al. Identification of a novel conserved human gene, TEGT. Genomics 28:301-4 (1995) PMID:8530040
  Lisak DA et al. The transmembrane Bax inhibitor motif (TMBIM) containing protein family: Tissue expression, intracellular localization and effects on the ER CA(2)(+)-filling state. Biochim Biophys Acta 1853:2104-14 (2015) doi:10.1016/j.bbamcr.2015.03.002
